L-arabinose degradation via L-ribulose in Bacillus licheniformis (strain ATCC 14580 / DSM 13 / JCM 2505 / CCUG 7422 / NBRC 12200 / NCIMB 9375 / NCTC 10341 / NRRL NRS-1264 / Gibson 46)

Class: Carbohydrate degradation

Sub-pathway: D-xylulose 5-phosphate from L-arabinose (bacterial route)
Step 1 of 3: L-arabinose isomerase 1, gene araA1 (BLi03028), UniProt Q65GC0, EC 5.3.1.4
  beta-L-arabinopyranose = L-ribulose [RHEA:14821]
  Cofactors: Mn(2+)
  Function: Catalyzes the conversion of L-arabinose to L-ribulose.
  Evidence for the pathway: by sequence model
Step 1 of 3: L-arabinose isomerase 2, gene araA2 (BLi02064), UniProt Q65J10, EC 5.3.1.4
  beta-L-arabinopyranose = L-ribulose [RHEA:14821]
  Cofactors: Mn(2+)
  Function: Catalyzes the conversion of L-arabinose to L-ribulose.
  Evidence for the pathway: by sequence model
Step 2 of 3: Ribulokinase, gene araB (BLi03027), UniProt Q65GC1, EC 2.7.1.16
  D-ribulose + ATP = D-ribulose 5-phosphate + ADP + H(+) [RHEA:17601]
  L-ribulose + ATP = L-ribulose 5-phosphate + ADP + H(+) [RHEA:22072]
  Evidence for the pathway: by sequence model
